trichloromethyl radical (cpd25099) in ModelSEED biochemistry

formula CCl3, charge 0, mass 118.0; SMILES Cl[C](Cl)Cl; InChIKey ZBZJXHCVGLJWFG-UHFFFAOYSA-N

MetaCyc CPD-8214

Formed in:
- Tetrachloromethane + Cu:PDTC <=> Cu:pyrimidine-2,6-bis(thiocarboxylate) radical + trichloromethyl radical (rxn24891)
- Tetrachloromethane + Donor-H2 <=> H+ + Cl- + Acceptor + trichloromethyl radical (rxn24897)
- CPD-842 + Reduced-cofactors <=> Cl- + trichloromethyl radical + Cofactors (rxn30961)
- 2 Tetrachloromethane + Donor-H2 <=> 2 H+ + 2 Cl- + Acceptor + 2 trichloromethyl radical (rxn44949)
Consumed in:
- Cu:pyrimidine-2,6-bis(thiocarboxylate) radical + trichloromethyl radical => trichloromethylthioester of Cu:pyrimidine-2,6-bis(thiocarboxylate) (rxn24892)
- trichloromethyl radical + Donor-H2 <=> 2 H+ + Chloroform + Acceptor (rxn24898)
- trichloromethyl radical + Donor-H2 <=> 3 H+ + Cl- + Acceptor + dichlorocarbene (rxn24901)
- 2 trichloromethyl radical + Donor-H2 <=> 2 Chloroform + Acceptor (rxn46770)
- 2 trichloromethyl radical + Donor-H2 <=> 2 H+ + 2 Cl- + Acceptor + 2 dichlorocarbene (rxn47833)